(Z,S)-Cinerolone
KEGG compound C23142

## Properties
Formula: C10H14O2
Exact mass: 166.0994
Mol weight: 166.22

## Pathways
alpha-Linolenic acid metabolism (map00592)

## Cross-references
PubChem: 528798992
